pyridoxal phosphate-6-azophenyl-2',4'-disulfonic acid
Homo sapiens, Comparative Toxicogenomics Database, MeSH C077792

Interactions in context:
- pyridoxal phosphate-6-azophenyl-2',4'-disulfonic acid inhibits the reaction [Adenosine Triphosphate promotes the reaction [Cesium-137 results in increased expression of and affects the localization of H2AX protein modified form]] (PMID 32941855)
- pyridoxal phosphate-6-azophenyl-2',4'-disulfonic acid inhibits the reaction [Silicon Dioxide analog results in increased expression of IL6 protein] (PMID 24793913)
- pyridoxal phosphate-6-azophenyl-2',4'-disulfonic acid inhibits the reaction [Adenosine Triphosphate binds to and results in increased activity of P2RX7 protein] (PMID 31263019)
- pyridoxal phosphate-6-azophenyl-2',4'-disulfonic acid inhibits the reaction [Adenosine Triphosphate promotes the reaction [Cesium-137 results in increased expression of and affects the localization of TP53BP1 protein]] (PMID 32941855)

Effects on cell and tissue processes:
- [pyridoxal phosphate-6-azophenyl-2',4'-disulfonic acid results in decreased purinergic nucleotide receptor signaling pathway] which results in decreased ligand-gated ion channel signaling pathway, in Bronchi, Epithelial Cells, Cell Line, Transformed (PMID 32941855)
- pyridoxal phosphate-6-azophenyl-2',4'-disulfonic acid results in decreased purinergic nucleotide receptor signaling pathway, in Bronchi, Epithelial Cells, Cell Line, Transformed (PMID 32941855)
